DPPA3: pathway-derived functional interactions
Reactome functional interaction network. Organism: Homo sapiens.

- DPPA3 is functionally linked, without direction, to [same complex, shared input] H3-3A, H3C1, H3C15, H4C1, UHRF1.